EC 2.1.4.1: glycine amidinotransferase

Reaction catalysed:
- L-arginine + glycine = guanidinoacetate + L-ornithine
Comments:
- Canavanine can act instead of arginine.
- Formerly EC 2.6.2.1.
Class: Transferases (EC 2.-.-.-) > Transferring one-carbon groups (EC 2.1.-.-) > Amidinotransferases (EC 2.1.4.-)
Rhea reactions: L-arginine + glycine = guanidinoacetate + L-ornithine (RHEA:13201)
Pathways recorded on its proteins:
- Amine and polyamine biosynthesis; creatine biosynthesis; creatine from L-arginine and glycine (11)

Swiss-Prot proteins (11 in 11 organisms):
- Bos taurus (Bovine): GATM (Q2HJ74)
- Danio rerio (Zebrafish) (Brachydanio rerio): gatm (Q6PH19)
- Gallus gallus (Chicken): GATM (Q9I9K9)
- Homo sapiens (Human): GATM (P50440)
- Macaca fascicularis (Crab-eating macaque) (Cynomolgus monkey): GATM (Q4R806)
- Mus musculus (Mouse): Gatm (Q9D964)
- Pongo abelii (Sumatran orangutan) (Pongo pygmaeus abelii): GATM (Q5RFB9)
- Rattus norvegicus (Rat): Gatm (P50442)
- Sus scrofa (Pig): GATM (P50441)
- Xenopus laevis (African clawed frog): gatm (Q9IAJ6)
- Xenopus tropicalis (Western clawed frog) (Silurana tropicalis): gatm (Q6P832)
